Reaction: S-adenosyl-L-methione:demethylmenaquinol methyltransferase
KEGG reaction R09736

Equation:
Demethylmenaquinol + S-Adenosyl-L-methionine <=> Menaquinol + S-Adenosyl-L-homocysteine

Compounds:
- S-Adenosyl-L-methionine (C00019, C15H22N6O5S)
- S-Adenosyl-L-homocysteine (C00021, C14H20N6O5S)
- Menaquinol (C05819, C16H18O2(C5H8)n)
- Demethylmenaquinol (C19847, C15H16O2(C5H8)n)

Substrate-product pairs:
- S-Adenosyl-L-methionine / S-Adenosyl-L-homocysteine (RC00003)
- Menaquinol / Demethylmenaquinol (RC01662)

Pathways:
- Ubiquinone and other terpenoid-quinone biosynthesis (map00130)
- Metabolic pathways (map01100)
- Biosynthesis of secondary metabolites (map01110)
- Biosynthesis of cofactors (map01240)

Modules:
- Menaquinone biosynthesis, chorismate (+ polyprenyl-PP) => menaquinol (M00116)

Enzymes:
- demethylmenaquinone methyltransferase (EC 2.1.1.163)

Orthologs:
- demethylmenaquinone methyltransferase / 2-methoxy-6-polyprenyl-1,4-benzoquinol methylase (ubiE, K03183): E. coli ubiE

Cross-references:
- RHEA: 42643
